Reaction: alloxanthine [side 1] = alloxanthine [side 2]
Mass and charge balanced. Transport between compartments.
Compounds:
- alloxanthine (MNXM1101260; chebi:28315), C5H4N4O2, charge 0, SMILES O=C1NC(=O)C2=C(NN=C2)N1

The same reaction in each source database:
- BiGG: Oxypurinol [model boundary] = Oxypurinol [extracellular]
- BiGG: Oxypurinol [cytosol] = Oxypurinol [extracellular]
- VMH: oxypurinol [extracellular] => oxypurinol [cytosol]

Names: Exchange reaction for oxypurinol in portal blood; Uptake of oxypurinol by hepatocytes

Source identifiers: BiGG EX_oxyp_e, BiGG OXYPthc, VMH OXYPthc
MetaNetX MNXR156956
